GLIS1 (GLIS family zinc finger 1)
Homo sapiens, CollecTRI

Content: signed transcription factor to target gene interactions collected from curated and text-mined resources

Activated targets (1):
- WNT5A (Wnt family member 5A): SIGNOR; PMID 32047936
